EC 1.13.11.27: 4-hydroxyphenylpyruvate dioxygenase (BRENDA) (part 7 of 9)
Reaction: 4-hydroxyphenylpyruvate + O2 = homogentisate + CO2

Specific activity:
- activity of 0.0033 micromol/min/mg for 2YT-grown Escherichia coli DH5alpha extract and 0.0018 micromol/min/mg for LB-grown Escherichia coli DH5alpha; Arabidopsis thaliana [Lederer 2005]
- methods for assay; Rattus norvegicus [Fellman 1972]
- the oxygen electrode provides an excellent measure of enzyme activity under conditions where maximum enzyme activity is obtainable in the absence of a reducing agent; Sus scrofa [Evans 1983]
- with substrate 2,3,5,6-tetraproteo 4-hydroxyphenylpyruvate and the solvent H2O Vmax = 1.9/s, with substrate 2,3,5,6-tetradeutero 4-hydroxyphenylpyruvate and the solvent H2O Vmax = 1.8/s, with substrate 2,3,5,6-tetraproteo 4-hydroxyphenylpyruvate and the solvent D2O Vmax = 0.86/s; Streptomyces avermitilis [Johnson-Winters 2005]
- 0.004 µmol/min/mg (protein expressed in Escherichia coli DH5alpha); Arabidopsis thaliana [Lederer 2005]
- 0.04 µmol/min/mg (purified recombinant mutant R378K, pH 6.5, 37°C, homogentisate production); Homo sapiens [Lin 2013]
- 0.06 µmol/min/mg (purified recombinant mutant E254D, pH 6.5, 37°C, O2 consumption); Homo sapiens [Lin 2013]
- 0.07 µmol/min/mg (purified recombinant mutant R378K, pH 6.5, 37°C, O2 consumption); Homo sapiens [Lin 2013]
- 0.11-0.2 µmol/min/mg (protein expressed in Escherichia coli SG13009); Arabidopsis thaliana [Lederer 2005]
- 0.17-0.26 µmol/min/mg (protein expressed in Escherichia coli M15(pRep4)); Arabidopsis thaliana [Lederer 2005]
- 0.2 µmol/min/mg (purified recombinant mutant E254D, pH 6.5, 37°C, homogentisate production); Homo sapiens [Lin 2013]
- 0.51-1.1 µmol/min/mg (enzyme forms 1, 2, and 3); Homo sapiens [Rundgren 1977a]
- 0.53 µmol/min/mg; Homo sapiens [Lindblad 1977]
- 0.6-0.9 µmol/min/mg; Daucus carota [Garcia 1997]
- 0.92 µmol/min/mg; Pseudomonas sp. [Lindstedt 1977]
- 1 µmol/min/mg; Pseudomonas sp. [Lindstedt 1987b]
- 10.6 µmol/min/mg (pH 7.0, 25°C); Streptomyces avermitilis [Johnson-Winters 2003]
- 2.33 µmol/min/mg; Daucus carota [Garcia 2000]
- 2.6 µmol/min/mg (purified recombinant wild-type enzyme, pH 6.5, 37°C, O2 consumption); Homo sapiens [Lin 2013]
- 2.8 µmol/min/mg (purified recombinant wild-type enzyme, pH 6.5, 37°C, homogentisate production); Homo sapiens [Lin 2013]
- 39.6 µmol/min/mg; Sus scrofa [Roche 1982]
- 51 µmol/min/mg; Sus scrofa [Buckthal 1987]
- 8.5 µmol/min/mg; Gallus gallus [Fellmann 1987, Wada 1975]

Function:
- enzyme molecular docking study using crystal structure PDB ID 1SQI; Rattus norvegicus [Silva 2015]
- enzyme molecular docking study using crystal structure PDB ID 1TG5. Three amino acid residues compose the active site: Gln358, His205 and Phe398; Arabidopsis thaliana [Silva 2015]
- enzyme structure analysis, overview; Pseudomonas fluorescens, Paracoccidioides brasiliensis, Arabidopsis thaliana, Streptomyces avermitilis, Homo sapiens [Moran 2014]
- molecular dynamics simulations are performed for the HPPD-Fe(IV)=O-hydroxyphenylacetate complex in order to obtain a reliable starting structure for quantum mechanics/molecular mechanics calculations of ring hydroxylation and coupled rearrangement reactions catalyzed by the enzyme HPPD, structure of HPPD-Fe(II)-acetate complex, structure homology modeling, overview; Pseudomonas fluorescens [Wojcik 2014]
- substrate binding, structure modeling, structure comparisons, quantum mechanical/molecular mechanical calculations of the enzyme-substrate complex and key reaction intermediates, overview. Residues Ser201, Asn216, Gln225, Gln239, and Gln309 are important for catalysis; Pseudomonas fluorescens [Raspail 2011]
- substrate binding, structure modeling, structure comparisons, quantum mechanical/molecular mechanical calculations of the enzyme-substrate complex and key reaction intermediates, overview. Residues Ser201, Asn216, Gln226, Gln230, and Gln305 are important for catalysis; Streptomyces avermitilis [Raspail 2011]
- substrate binding, structure modeling, structure comparisons, quantum mechanical/molecular mechanical calculations of the enzyme-substrate complex and key reaction intermediates, overview. Residues Ser260, Asn275, Gln286, Gln300, and Gln372 are important for catalysis; Daucus carota [Raspail 2011]
- substrate binding, structure modeling, structure comparisons, quantum mechanical/molecular mechanical calculations of the enzyme-substrate complex and key reaction intermediates, overview. Three different models of HPP binding within the Arabidopsis thaliana HPPD active site. Residues Ser246, Asn261, Gln272, Gln286, and Gln358 are important for catalysis; Arabidopsis thaliana [Raspail 2011]
- the disordered C-terminal tail of the enzyme, which is extended C-terminus compared to other 4-HPPD enzymes, plays an important role in catalysis with a critical role of residue Q375 in orientating the tail and ensuring the conformation of the terminal alpha-helix to maintain the integrity of the active site for catalysis. The active site of 4-HPPD is enclosed by a C-terminal alpha-helix which is assumed to function as a gate which controls access of substrate. Interactions provided by Q375 to hold the terminal helix and the tail in proper position are critical for isolating the active site from solvent during catalysis, enzyme structure modeling, overview; Homo sapiens [Lin 2013]
- evolution (4-hydroxyphenylpyruvate dioxygenase (HPPD) and hydroxymandelate synthase (HMS, EC 1.13.11.46) are outliers within the 2-oxo acid dependent oxygenase (aKAO) family. HPPD and HMS catalyze the chemistry of the majority of enzymes within the aKAO family but are clearly mechanistically convergent, having a grossly different structural topology. Some of the unique characteristics of HPPD and HMS have elucidated select parts of the catalytic cycle that are obscured in other family members. Moreover, the inhibitory chemistry of HPPD is a phenomenon with ever-expanding relevance across all kingdoms of life); Pseudomonas fluorescens, Paracoccidioides brasiliensis, Arabidopsis thaliana, Streptomyces avermitilis, Homo sapiens [Moran 2014]
- evolution (4-hydroxyphenylpyruvate dioxygenase and hydroxymandelate synthase, HMS, EC 1.13.11.46, catalyze similar reactions using the same substrates, 4-hydroxyphenylpyruvate and dioxygen. Initially, both enzymes reduce and activate dioxygen in order to decarboxylate 4-hydroxyphenylpyruvate, yielding 4-hydroxyphenylacetate, CO2, and an activated oxo intermediate Both enzymes then hydroxylate 4-hydroxyphenylacetate but do so in different positions); Streptomyces avermitilis [Shah 2013]
- evolution (the enzyme belongs to the non-haem Fe(II)/2-oxoacid-dependent oxygenase superfamily, which couples the oxidative decarboxylation of a 2-oxoacid (most commonly a-ketoglutarate) to the oxidation of the prime substrate); Homo sapiens [Lin 2013]
- malfunction (deficiency in active 4-HPPD in humans results in type III tyrosinemia, a rare autosomal recessive disorder); Homo sapiens [Lin 2013]
- malfunction (inhibition of HPPD can effectively alleviate the symptoms of type I tyrosinemia); Homo sapiens [Xu 2015]
- malfunction (mutant plants with null alleles of HPPD are reported to exhibit a lethal photobleaching phenotype. MsHPPD expression in three MsHPPD-overexpressing transgenic lines and wild-type, overview); Medicago sativa [Jiang 2017]
- malfunction (when HPPD is inhibited, the plant is severely damaged by sunlight, becoming bleached and eventually undergoing necrosis and death. HPPD inhibitors are termed bleaching herbicides); Arabidopsis thaliana [Wang 2015b]
- malfunction neutrophil preparations from a patient with tyrosinemia type III, with inherited deficiency of 4-hydroxyphenylpyruvate dioxygenase (HPPD), exhibit a far higher NO release than controls, when NO is estimated in terms of nitrite content in the suspending media. L-tyrosine increases nitrite release and accumulation in suspending media of U-937 cells, a human monoblast-like lymphoma cell line which displays many characteristics of macrophages, including the expression of inducible and endothelial nitric oxide synthases. The increase of nitrite release by patient's neutrophils might be related to the presence of high L-tyrosine concentrations in the blood samples rather than to HPPD deficiency of in these cells; Homo sapiens [Salerno 2014]
- metabolism (4-ydroxyphenylpyruvate dioxygenase (HPPD) is an essential enzyme in tyrosine catabolism); Homo sapiens [Xu 2015]
- metabolism (enzyme 4-HPPD catalyzes the second step in the pathway of tyrosine catabolism, the conversion of 4-hydroxyphenyl-pyruvate to homogentisate); Homo sapiens [Lin 2013]
- metabolism (enzyme HPPD is the first committed enzyme involved in the biosynthesis of vitamin E. Vitamin E is not a single compound, but rather the collective name for a group of eight lipid-soluble antioxidants consisting of a polar chromanol head group and a hydrophobic prenyl tail, which are derived from the methylerythritol-4-phosphate (MEP) and shikimate pathways. Four of these compounds are termed tocopherols, and the other four are termed tocotrienols, and depending on the saturation level of the hydrophobic tail and also the number and position of the methyl groups on the chromanol ring, members of the vitamin E group are classified into alpha-, beta-, gamma- and delta-forms. In plants, the production of HGA is the first step in tocopherol synthesis, and homogentisic acid (HGA) is synthesized from p-hydroxyphenyl pyruvate (HPP) in a reaction catalyzed by enzyme HPPD); Medicago sativa [Jiang 2017]
- metabolism (inhibition mechanism of 2-[2-nitro-4-(trifluoromethyl)benzoyl]-1,3-cyclohexanedione); Pseudomonas fluorescens [Molchanov 2009]
- metabolism (second step of oxidative tyrosine catabolism); Picrophilus torridus [Frick 2014]
- metabolism (suggested hydroxylation mechanisms for HMS and HPPD and pathways leading to alternative products: oxepinone and quinolacetate); Pseudomonas fluorescens [Wojcik 2014]
- metabolism (the enzyme is involved in the second step of the tyrosine degradation pathway, catalyzing the conversion of 4-hydroxyphenylpyruvate to homogentisate); Sus scrofa [Chiari 2015]
- metabolism (the enzyme is ivolved in the tyrosine catabolic pathway, it catalyzes the synthesis of the central compound homogentisate and plays an important role, overview); Avena sativa [Kramer 2014]
- metabolism hydroxyphenylpyruvate dioxygenase catalyzes the second step in the pathway of L-tyrosine catabolism, the conversion of 4-hydroxyphenylpyruvate to homogentisate; Homo sapiens [Salerno 2014]
- physiological function (4-hydroxyphenylpyruvate dioxygenase is involved in vitamin E biosynthesis and abscisic acid-mediated seed germination in Medicago sativa. MsHPPD functions not only in the vitamin E biosynthetic pathway, but also plays a critical role in seed germination via affecting abscisic acid biosynthesis and signaling, overview. HPPD is essential for plant viability); Medicago sativa [Jiang 2017]
- physiological function (HPD promotes tyrosine catabolism leading to increased acetyl-CoA levels, the source of histone acetylation, and also stimulates histone deacetylase 10 translocation from the nucleus into the cytoplasm mediated by tumor suppressor liver kinase B1-AMP-activated protein kinase signaling); Homo sapiens [Shan 2019]
- physiological function (Hppd participates in the catabolism of tyrosine and promotes pyomelanin production in Escherichia coli BL21. Injcetion of Apostichopus japonicus with the Hppd shows significantly stimulatory effects on the expression of oxidative stress related genes catalase, glutathione S-transferase, glutathione peroxidase, heat shock protein 70. At 48 h, the expression level of cytochrome P450 is down-regulated compared with cells treated with BSA); Vibrio splendidus [Liang 2018]
- physiological function (L-tyrosine catabolism plays a key role in pigment production in the test bacteria. The isolate produces deep brown pigments belonging to the pyomelanin group); Enterobacter sp., Klebsiella pneumoniae, Alcaligenes faecalis [Singh 2018]
- physiological function (enzyme HPPD activity is one of the key factors influencing the production of tocopherols, overview); Avena sativa [Kramer 2014]
- physiological function (enzyme HPPD is upregulated during the hyphal to yeast morphological transition that occurs when Paracoccidiodes brasiliensis fungus becomes pathogeneic); Paracoccidioides brasiliensis [Moran 2014]
- physiological function (involved in aromatic amino acid metabolism); Vitis vinifera x Vitis vinifera, Vitis vinifera x Vitis riparia [Battilana 2009]
- physiological function (the enzyme catalyzes the synthesis of homogentisate, a precursor of plastoquinone, a diene-dione molecule, that serves as a lipid soluble electron carrier linking photosystems and shuttling electrons through the electron transport chain. Homogentiate is also the precursor to tocopherols (vitamin E) that serve as antioxidants and plant hormones. As such photosynthetic life is inseparably dependent on tyrosine catabolism and nature has developed a number of allelopathic molecules that target HPPD and thus homogenetisate production); Arabidopsis thaliana [Moran 2014]
- physiological function heterologous expression results in thermosensitive pigmentation in Escherichia coli. The thermolability of HppD is responsible for the temperature-dependent melanization of Aeromonas salmonicida subsp. salmonicida Aeromonas salmonicida subsp. salmonicida; Aeromonas salmonicida [Qiao 2019]

Expression:
- down-regulated (for Ag+ treatment, Smhppd transcription level gradually decreases along with the prolongation of treatment duration (P less than 0.05), with a minimum of about threefold lower than that of control); Salvia miltiorrhiza [Xiao 2009]
- up-regulated (PEG 6000, NaCl, abscisic acid and salicylic acid significantly induce MsHPPD expression, especially in the cotyledons and root tissues); Medicago sativa [Jiang 2017]
- up-regulated (Smhppd expression is gradually up-regulated (P less than 0.05), with a maximum of more than two times on 12 days after yeast extract treatment); Salvia miltiorrhiza [Xiao 2009]
- up-regulated (enzyme HPPD is upregulated during the hyphal to yeast morphological transition that occurs when Paracoccidiodes brasiliensis fungus becomes pathogeneic); Paracoccidioides brasiliensis [Moran 2014]
- up-regulated (methyl jasmonate and salicylic acid can induce Smhppd expression (P less than 0.05), and the highest level is both observed on 6 days after treatment, with more than twofold higher than that of control); Salvia miltiorrhiza [Xiao 2009]

Localisation:
- cytosol; Daucus carota, Rattus norvegicus, Arabidopsis sp. [Garcia 1997, Fellman 1972, Garcia 1999]
- endoplasmic reticulum (membrane of); Rattus norvegicus [Neve 2003]
- Golgi apparatus (membrane of); Rattus norvegicus [Neve 2003]
- soluble; Ralstonia pickettii [Seo 2020]
- thylakoid membrane; Synechococcus elongatus PCC 7942 = FACHB-805 [Muehl 1982]

Source tissue:
- expression pattern of gene MsHPPD in different organs, expression analysis. MsHPPD expression in three MsHPPD-overexpressing transgenic Arabidopsis thaliana lines and wild-type Medicago sativa; Medicago sativa [Jiang 2017]
- no activity detected in heart, muscle and brain; Rattus norvegicus, Platyrrhini [Fellman 1972]
- no enzymatic activity in any tissue other than liver and kidney; Gallus gallus, Cavia porcellus, Homo sapiens, Rattus norvegicus, Sus scrofa, Bos taurus, Oryctolagus cuniculus, Canis lupus familiaris, Frog, Platyrrhini, Oncorhynchus mykiss, Didelphidae [Abbott 1974]
- axenic culture; Synechococcus elongatus PCC 7942 = FACHB-805 [Muehl 1982]
- cell culture; Daucus carota [Garcia 1997]
- cerebellum (abundantly expressed in neurons of); Rattus norvegicus [Neve 2003]
- commercial preparation; Sus scrofa [Chiari 2015]
- commercial preparation pure enzyme; Homo sapiens [Garcia 2015]
- cotyledon; Medicago sativa [Jiang 2017]
- flower (lowest expression level in early flowers); Medicago sativa [Jiang 2017]
- hairy root; Salvia miltiorrhiza [Xiao 2009]
- Hep-G2 cell; Homo sapiens [Lin 2013]
- hippocampus (abundantly expressed in neurons of); Rattus norvegicus [Neve 2003]
- keratinocyte; Homo sapiens [Aarenstrup 2002]
- kidney; Homo sapiens, Rattus norvegicus, Platyrrhini [Abbott 1974, Fellman 1972, Neve 2003]
- leaf; Setaria faberi, Salvia miltiorrhiza [Grossmann 2007, Xiao 2009]
- leaf (drought-stressed Arabidopsis thaliana leaf RNA); Arabidopsis thaliana [Lederer 2005]
- leaf (high enzyme expression level, espexially in rosettes leaves); Medicago sativa [Jiang 2017]
- leaf (photosynthetically active tissue); Arabidopsis sp. [Garcia 1999]
- liver; Sus scrofa, Homo sapiens, Gallus gallus, Bos taurus, Rattus norvegicus, Canis lupus familiaris, Oncorhynchus mykiss, Didelphidae [Buckthal 1987, Lindstedt 1987a, Fellmann 1987, Evans 1983, Roche 1982, Lin 2002, Lindblad 1977, Rundgren 1977a, Rundgren 1977b, Nakai 1975, Wada 1975, Abbott 1974, Fellman 1972, La Du 1956, Forbes 1994, Ellis 1996, Ellis 1995, Neve 2003, Chiari 2015]
- lung cancer cell; Homo sapiens [Shan 2019]
- neutrophil; Homo sapiens [Salerno 2014]
- root; Medicago sativa [Jiang 2017]
- seed; Medicago sativa [Jiang 2017]
- seedling (etiolated); Zea mays [Barta 1996]
- stem; Salvia miltiorrhiza [Xiao 2009]
- U-937 cell a monoblast-like human histiocytic lymphoma cell line; Homo sapiens [Salerno 2014]

Post-translational modification:
- phosphoprotein (recombinant enzyme can be phosphorylated in human AMA cells, phosphorylation is not indispensable for activity); Homo sapiens [Aarenstrup 2002]
- proteolytic modification (undergoes both N-and C-terminal processing, C-terminal processing enhances enzymic activity); Rattus norvegicus [Neve 2003]

Variants:
- construction and complementation of melA mutants of Shewanella oneidensis MR-1, in-frame deletion mutagenesis; Shewanella oneidensis [Turick 2009]
- heterologous overexpression of gene MsHPPD in Arabidopsis thaliana significantly increases the level of beta-tocotrienol and the total vitamin E content in Arabidopsis seeds. The transgenic Arabidopsis seeds exhibit an accelerated germination time, compared with wild-type seeds under normal conditions, as well as under NaCl and abscisic acid treatments. The expression level of several genes associated with abscisic acid biosynthesis (NCED3, NCED5, and NCED9) and the abscisic acid signaling pathway (RAB18, ABI3, and ABI5) are significantly downregulated in MsHPPD-overexpressing transgenic lines, as well as the total free abscisic acid content, phenotype. MsHPPD expression in three MsHPPD-overexpressing transgenic lines and wild-type, overview. Expression levels of ABA biosynthesis and ABA signaling pathway genes in MsHPPD-overexpressing transgenic Arabidopsis thaliana; Medicago sativa [Jiang 2017]
- human 4-HPPD possesses an extended C-terminus compared to other 4-HPPD enzymes. Successive truncation of the disordered tail which follows the final alpha-helix results in no changes in the Km value for 4-HPP substrate but the kcat values are significantly reduced by ca. 25 to 50%. The different conformation of E254, R378 and Q375 in the final helix might be the cause of the activity loss; Homo sapiens [Lin 2013]
- A327R/L359M (about 90% of wild-type activity); Avena sativa [Hawkes 2019]
- construction of a nanobiosensor based on HPPD for mesotrione detection. The atomic force microscope tip functionalization with HPPD immobilized in self-assembled monolayers is confirmed by fluorescence microscopy and atomic force spectroscopy. The cross-linker N-(3-dimethylaminopropyl)-N-ethylcarbodiimide hydrochloride is responsible for properly preserving the enzyme on the tip; Homo sapiens [Garcia 2015]
- E12A 2fold decrease in catalytic efficiency; Homo sapiens [Feng 2020]
- E254D (site-directed mutagenesis, the mutant shows 5% remaining activity compared to the wild-type enzyme); Homo sapiens [Lin 2013]
- F337I (0.67 of wild-type activity); Streptomyces avermitilis [Gunsior 2004]
- F341Y (16.9% of wild-type activity); Streptomyces avermitilis [Gunsior 2004]
- F364I (site-directed mutagenesis, the mutant enzyme produces 47% homogentisate, 15% 4-hydroxyphenylacetate, and 19% quinolacetate, which differs from the wild-type activity); Streptomyces avermitilis [Shah 2013]
- F381A (residue is involved in substrate binding); Arabidopsis thaliana [Lin 2019b]
- G411A (about 15% of wild-type activity); Avena sativa [Hawkes 2019]
- G413W (about 20% of wild-type activity); Avena sativa [Hawkes 2019]
- K10A 2fold decrease in catalytic efficiency; Homo sapiens [Feng 2020]
- L119P mutation increases the thermostability of the enzyme Aeromonas salmonicida subsp. salmonicida P103Q mutation increases the thermostability of the enzyme Aeromonas salmonicida subsp. salmonicida P103Q/L119P mutation enables recombinant Escherichia coli strains to form melanin at 30°C and 37°C Aeromonas salmonicida subsp. salmonicida P117L Escherichia coli cells expressing the mutant form pigment at all tested temperatures Aeromonas salmonicida subsp. salmonicida Q101P Escherichia coli cells expressing the mutant fail to form pigment at all 37°C Aeromonas salmonicida subsp. salmonicida Q101P/P117L Escherichia coli cells expressing the mutant form pigment at all tested temperatures Aeromonas salmonicida subsp. salmonicida S18T mutation increases the thermostability of the enzyme Aeromonas salmonicida subsp. salmonicida S18T/L119P mutation enables recombinant Escherichia coli strains to form melanin at 30°C Aeromonas salmonicida subsp. salmonicida S18T/P103Q mutation enables recombinant Escherichia coli strains to form melanin at 30°C and 37°C Aeromonas salmonicida subsp. salmonicida S18T/P103Q/L119P mutation enables recombinant Escherichia coli strains to form melanin at 30°C and 37°C Aeromonas salmonicida subsp. salmonicida T16S Escherichia coli cells expressing the mutant form pigment at all tested temperatures Aeromonas salmonicida subsp. salmonicida T16S/P117L Escherichia coli cells expressing the mutant form pigment at all tested temperatures Aeromonas salmonicida subsp. salmonicida T16S/Q101P Escherichia coli cells expressing the mutant form pigment at all tested temperatures Aeromonas salmonicida subsp. salmonicida T16S/Q101P/P117L Escherichia coli cells expressing the mutant completely lose melanin formation ability at 30°C and 37°C Aeromonas salmonicida subsp. salmonicida; Aeromonas salmonicida [Qiao 2019]
- L359M (about 80% of wild-type activity); Avena sativa [Hawkes 2019]
- M335H/P336A/E363Q (residues 336 and 363 are substituted by the corresponding residues of Zea mays HPPD, more than twofold increase in IC50 for sulcotrione and tembotrione. Increased herbicide tolerance compared to wild-type matches with a clear shift in the free energy profile toward favoring the closed helix H11 state); Zea mays, Arabidopsis thaliana [Schindler 2019]
- M335H/P336A/P339T/T341D/E363Q/E426Q (substitutions correspond to residues found in Zea mays. The mutant has a clear preference for the closed H11 state); Zea mays, Arabidopsis thaliana [Schindler 2019]
- N216I (0.15% of wild-type activity); Streptomyces avermitilis [Gunsior 2004]
- N216I/F337I (inactive); Streptomyces avermitilis [Gunsior 2004]
- N216I/F337I/F341Y (inactive); Streptomyces avermitilis [Gunsior 2004]
- N216I/F341Y (inactive); Streptomyces avermitilis [Gunsior 2004]
- N245D (site-directed mutagenesis, the mutant enzyme produces 52% homogentisate and 26.8% 4-hydroxyphenylacetate, and 21.2% quinolacetate, which differs from the wild-type activity); Streptomyces avermitilis [Shah 2013]
- N245I (site-directed mutagenesis, the mutant enzyme produces 13% homogentisate and 87% 4-hydroxyphenylacetate, which differs from the wild-type activity); Streptomyces avermitilis [Shah 2011]
- N245Q (site-directed mutagenesis, the mutant enzyme produces 44.5% homogentisate and 52% 4-hydroxyphenylacetate, and 4% quinolacetate, which differs from the wild-type activity); Streptomyces avermitilis [Shah 2011]
- N245Q (site-directed mutagenesis, the mutant enzyme produces 52% homogentisate and 45% 4-hydroxyphenylacetate, and 3% quinolacetate, which differs from the wild-type activity); Streptomyces avermitilis [Shah 2013]

References:
[Buckthal 1987] Buckthal, D.J.; Roche, P.A.; Moorehead, T.J.; Forbes, B.J.R.; Hamilton, G.A. 4-Hydroxyphenylpyruvate dioxygenase from pig liver (1987), Methods Enzymol., 142, 132-138.
[Lindstedt 1987a] Lindstedt, S.; Odelhoeg, B. 4-Hydroxyphenylpyruvate dioxygenase from human liver (1987), Methods Enzymol., 142, 139-142.
[Lindstedt 1987b] Lindstedt, S.; Odelhoeg, B. 4-Hydroxyphenylpyruvate dioxygenase from Pseudomonas (1987), Methods Enzymol., 142, 143-148.
[Fellmann 1987] Fellmann, J.H. 4-Hydroxyphenylpyruvate dioxygenase from avian liver (1987), Methods Enzymol., 142, 148-154.
[Evans 1983] Evans, P.J. A nonenzymic oxygen uptake and its implications in the assay of 4-hydroxyphenylpyruvate dioxygenase by an oxygen electrode (1983), Experientia, 39, 274-275.
[Roche 1982] Roche, P.A.; Moorehead, T.J.; Hamilton, G.A. Purification and properties of hog liver 4-hydroxyphenylpyruvate dioxygenase (1982), Arch. Biochem. Biophys., 216, 62-73.
[Muehl 1982] Muehl, H.; Loeffelhardt, W. 4-Hydroxyphenylpyruvate dioxygenase is bound to thylakoid membranes from the cyanobacterium Anacystis nidulans (1982), FEMS Microbiol. Lett., 13, 9-12.
[Lin 2002] Lin, Y.L.; Huang, J.L.; Wu, C.S.; Liu, H.G.; Yang, D.Y. Design, synthesis, and evaluation of postulated transient intermediate and substrate analogues as inhibitors of 4-hydroxyphenylpyruvate dioxygenase (2002), Bioorg. Med. Chem. Lett., 12, 1709-1713.
[Lindblad 1977] Lindblad, B.; Lindstedt, G.; Lindstedt, S.; Rundgren, M. Purification and some properties of human 4-hydroxyphenylpyruvate dioxygenase (I) (1977), J. Biol. Chem., 252, 5073-5084.
[Rundgren 1977a] Rundgren, M. Multiple forms of human 4-hydroxyphenylpyruvate dioxygenase (II) (1977), J. Biol. Chem., 252, 5085-5093.
[Rundgren 1977b] Rundgren, M. Steady state kinetics of 4-hydroxyphenylpyruvate dioxygenase from human liver (III) (1977), J. Biol. Chem., 252, 5094-5099.
[Lindstedt 1977] Lindstedt, S.; Odelhoeg, B.; Rundgren, M. Purification and some properties of 4-hydroxyphenylpyruvate dioxygenase from Pseudomonas sp. P. J. 874 (1977), Biochemistry, 16, 3369-3377.
[Nakai 1975] Nakai, C.; Nozaki, M.; Hayaishi, O. Studies on a possible reaction intermediate of p-hydroxyphenylpyruvate dioxygenase (1975), Biochem. Biophys. Res. Commun., 67, 590-595.
[Wada 1975] Wada, G.H.; Fellman, J.H.; Fujita, T.S.; Roth, E.S. Purification and properties of avian liver p-hydroxyphenylpyruvate hydroxylase (1975), J. Biol. Chem., 250, 6720-6726.
[Garcia 1997] Garcia, I.; Rodgers, M.; Lenne, C.; Rolland, A.; Sailland, A.; Matringe, M. Subcellular localization and purification of a p-hydroxyphenylpyruvate dioxygenase from cultured carrot cells and characterization of the corresponding cDNA (1997), Biochem. J., 325, 761-769.
[Abbott 1974] Abbott, M.T.; Udenfriend, S. alpha-Ketoglutarate-coupled dioxygenases (1974), Mol. Mech. Oxygen Activ. (Hayaishi, O., ed.) Academic Press, New York, , 167-214.
[Fellman 1972] Fellman, J.H.; Fujita, T.S.; Roth, E.S. Assay, properties and tissue distribution of p-hydroxyphenylpyruvate hydroxylase (1972), Biochim. Biophys. Acta, 284, 90-100.
[La Du 1956] La Du, B.N.; Zannoni, V.G. The tyrosine oxidation system of liver (1956), J. Biol. Chem., 219, 273-281.
[Barta 1996] Barta, I.C.; Boeger, P. Purification and characterization of 4-hydroxyphenylpyruvate dioxygenase from maize (1996), Pestic. Sci., 48, 109-116.
[Forbes 1994] Forbes, B.J.R.; Hamilton, G.A. Mechanism and mechanism-based inactivation of 4-hydroxyphenylpyruvate dioxygenase (1994), Bioorg. Chem., 22, 343-361.
[Ellis 1996] Ellis, M.K.; Whitfield, A.C.; Gowans, L.A.; Auton, T.R.; Provan, W.M.; Lock, E.A.; Lee, D.L.; Smith, L.L. Characterization of the interaction of 2-[2-nitro-4-(trifluoromethyl)benzoyl]-4,4,6,6-tetramethylcyclohexane-1,3,5-trione with rat hepatic 4-hydroxyphenylpyruvate dioxygenase (1996), Chem. Res. Toxicol., 9, 24-27.
[Aarenstrup 2002] Aarenstrup, L.; Falch, A.M.; Jakobsen, K.K.; Neve, S.; Henriksen, L.L.; Tommerup, N.; Leffers, H.; Kristiansen, K. Expression and post-translational modification of human 4-hydroxy-phenylpyruvate dioxygenase (2002), Cell Biol. Int., 26, 615-625.
[Garcia 2000] Garcia, I.; Job, D.; Matringe, M. Inhibition of p-hydroxyphenylpyruvate dioxygenase by the diketonitrile of isoxaflutole: A case of half-site reactivity (2000), Biochemistry, 39, 7501-7507.
[Ellis 1995] Ellis, M.K.; Whitfield, A.C.; Gowans, L.A.; Auton, T.R.; Provan, W.M.; Lock, E.A.; Smith, L.L. Inhibition of 4-hydroxyphenylpyruvate dioxygenase by 2-(2-nitro-4-trifluoromethylbenzoyl)-cyclohexane-1,3-dione and 2-(2-chloro-4-methanesulfonylbenzoyl)-cyclohexane-1,3-dione (1995), Toxicol. Appl. Pharmacol., 133, 12-19.
[Garcia 1999] Garcia, I.; Rodgers, M.; Pepin, R.; Hsieh, T.F.; Matringe, M. Characterization and subcellular compartmentation of recombinant 4-hydroxyphenylpyruvate dioxygenase from Arabidopsis in transgenic tobacco (1999), Plant Physiol., 119, 1507-1516.
[Johnson-Winters 2003] Johnson-Winters, K.; Purpero, V.M.; Kavana, M.; Nelson, T.; Moran, G.R. (4-Hydroxyphenyl)pyruvate dioxygenase from Streptomyces avermitilis: the basis for ordered substrate addition (2003), Biochemistry, 42, 2072-2080.
[Gunsior 2004] Gunsior, M.; Ravel, J.; Challis, G.L.; Townsend, C.A. Engineering p-hydroxyphenylpyruvate dioxygenase to a p-hydroxymandelate synthase and Evidence for the proposed benzene oxide intermediate in homogentisate formation (2004), Biochemistry, 43, 663-674.
[Neve 2003] Neve, S.; Aarenstrup, L.; Tornehave, D.; Rahbek-Nielsen, H.; Corydon, T.J.; Roepstorff, P.; Kristiansen, K. Tissue distribution, intracellular localization and proteolytic processing of rat 4-hydroxyphenylpyruvate dioxygenase (2003), Cell Biol. Int., 27, 611-624.
[Johnson-Winters 2005] Johnson-Winters, K.; Purpero, V.M.; Kavana, M.; Moran, G.R. Accumulation of multiple intermediates in the catalytic cycle of (4-hydroxyphenyl)pyruvate dioxygenase from Streptomyces avermitilis (2005), Biochemistry, 44, 7189-7199.
[Lederer 2005] Lederer, B.; Boeger, P. Recombinant p-hydroxyphenylpyruvate dioxygenase of high activity (2005), Z. Naturforsch. C, 60, 549-556.
[Grossmann 2007] Grossmann, K.; Ehrhardt, T. On the mechanism of action and selectivity of the corn herbicide topramezone: a new inhibitor of 4-hydroxyphenylpyruvate dioxygenase (2007), Pest Manag. Sci., 63, 429-439.
[Molchanov 2009] Molchanov, S.; Gryff-Keller, A. Inhibition of 4-hydroxyphenylpyruvate dioxygenase by 2-[2-nitro-4-(trifluoromethyl)benzoyl]-1,3-cyclohexanedione (2009), Acta Biochim. Pol., 56, 447-454.
[Turick 2009] Turick, C.E.; Beliaev, A.S.; Zakrajsek, B.A.; Reardon, C.L.; Lowy, D.A.; Poppy, T.E.; Maloney, A.; Ekechukwu, A.A. The role of 4-hydroxyphenylpyruvate dioxygenase in enhancement of solid-phase electron transfer by Shewanella oneidensis MR-1 (2009), FEMS Microbiol. Ecol., 68, 223-225.
[Xiao 2009] Xiao, Y.; Di, P.; Chen, J.; Liu, Y.; Chen, W.; Zhang, L. Characterization and expression profiling of 4-hydroxyphenylpyruvate dioxygenase gene (Smhppd) from Salvia miltiorrhiza hairy root cultures (2009), Mol. Biol. Rep., 36, 2019-2029.
[Battilana 2009] Battilana, J.; Costantini, L.; Emanuelli, F.; Sevini, F.; Segala, C.; Moser, S.; Velasco, R.; Versini, G.; Stella Grando, M. The 1-deoxy-D: -xylulose 5-phosphate synthase gene co-localizes with a major QTL affecting monoterpene content in grapevine (2009), Theor. Appl. Genet., 118, 653-669.
[Shah 2011] Shah, D.D.; Conrad, J.A.; Heinz, B.; Brownlee, J.M.; Moran, G.R. Evidence for the mechanism of hydroxylation by 4-hydroxyphenylpyruvate dioxygenase and hydroxymandelate synthase from intermediate partitioning in active site variants (2011), Biochemistry, 50, 7694-7704.
[Shah 2013] Shah, D.; Conrad, J.; Moran, G. Intermediate partitioning kinetic isotope effects for the NIH shift of 4-hydroxyphenylpyruvate dioxygenase and the hydroxylation reaction of hydroxymandelate synthase reveal mechanistic complexity (2013), Biochemistry, 52, 6097-6107.
[Raspail 2011] Raspail, C.; Graindorge, M.; Moreau, Y.; Crouzy, S.; Lefebvre, B.; Robin, A.Y.; Dumas, R.; Matringe, M. 4-hydroxyphenylpyruvate dioxygenase catalysis: identification of catalytic residues and production of a hydroxylated intermediate shared with a structurally unrelated enzyme (2011), J. Biol. Chem., 286, 26061-26070.
[Lin 2013] Lin, J.F.; Sheih, Y.L.; Chang, T.C.; Chang, N.Y.; Chang, C.W.; Shen, C.P.; Lee, H.J. The interactions in the carboxyl terminus of human 4-hydroxyphenylpyruvate dioxygenase are critical to mediate the conformation of the final helix and the tail to shield the active site for catalysis (2013), PLoS ONE, 8, e69733.
[Frick 2014] Frick, E.; Spatzal, T.; Gerhardt, S.; Krämer, A.; Einsle, O.; Hüttel, W. Structural and functional characterization of 4-hydroxyphenylpyruvate dioxygenase from the thermoacidophilic archaeon Picrophilus torridus (2014), Extremophiles, 18, 641-651.
[Moran 2014] Moran, G. 4-Hydroxyphenylpyruvate dioxygenase and hydroxymandelate synthase exemplars of the alpha-keto acid dependent oxygenases (2014), Arch. Biochem. Biophys., 544, 58-68 .
[Salerno 2014] Salerno, C.; Zicari, A.; Mari, E.; D'Eufemia, P. Scavenging properties of neutrophil 4-hydroxyphenylpyruvate dioxygenase are based on a hypothesis that does not stand up to scrutiny (2014), Biomed. Pharmacother., 68, 1045-1048 .
[Xu 2015] Xu, Y.L.; Lin, H.Y.; Ruan, X.; Yang, S.G.; Hao, G.F.; Yang, W.C.; Yang, G.F. Synthesis and bioevaluation of pyrazole-benzimidazolone hybrids as novel human 4-hydroxyphenylpyruvate dioxygenase inhibitors (2015), Eur. J. Med. Chem., 92, 427-438 .
[Garcia 2015] Garcia, P.; Moreau, A.; Ierich, J.; Vig, A.; Higa, A.; Oliveira, G.; Abdalla, F.; Hausen, M.; Leite, F. A nanobiosensor based on 4-hydroxyphenylpyruvate dioxygenase enzyme for mesotrione detection (2015), IEEE Sens. J., 15, 2106-2113 .
[Kramer 2014] Kramer, C.M.; Launis, K.L.; Traber, M.G.; Ward, D.P. Vitamin E levels in soybean (Glycine max (L.) Merr.) expressing a p-hydroxyphenylpyruvate gene from oat (Avena sativa L.) (2014), J. Agric. Food Chem., 62, 3453-3457 .
[Wojcik 2014] Wojcik, A.; Broclawik, E.; Siegbahn, P.E.; Lundberg, M.; Moran, G.; Borowski, T. Role of substrate positioning in the catalytic reaction of 4-hydroxyphenylpyruvate dioxygenase - a QM/MM study (2014), J. Am. Chem. Soc., 136, 14472-14485 .
[Silva 2015] Silva, T.; Dos Santos Pires, M.; De Castro, A.; Da Cunha, E.; Caetano, M.; Ramalho, T. Molecular insight into the inhibition mechanism of plant and rat 4-hydroxyphenylpyruvate dioxygenase by molecular docking and DFT calculations (2015), Med. Chem. Res., 24, 3958-3971 .
[Wang 2015b] Wang, D.W.; Lin, H.Y.; Cao, R.J.; Ming, Z.Z.; Chen, T.; Hao, G.F.; Yang, W.C.; Yang, G.F. Design, synthesis and herbicidal activity of novel quinazoline-2,4-diones as 4-hydroxyphenylpyruvate dioxygenase inhibitors (2015), Pest Manag. Sci., 71, 1122-1132 .
[Chiari 2015] Chiari, M.E.; Tosoni, L.; Joray, M.B.; Diaz Napal, G.N.; Palacios, S.M.; Ruiz, G.M.; Vera, D.M.; Carpinella, M.C. The inhibitory activity of plants from central Argentina on p-hydroxyphenylpyruvate dioxygenase. Isolation and mechanism of inhibition of a flavanone from Flourensia oolepis (2015), Planta Med., 81, 1382-1391 .
[Jiang 2017] Jiang, J.; Chen, Z.; Ban, L.; Wu, Y.; Huang, J.; Chu, J.; Fang, S.; Wang, Z.; Gao, H.; Wang, X. p-Hydroxyphenylpyruvate dioxygenase from Medicago sativa is involved in vitamin E biosynthesis and abscisic acid-mediated seed germination (2017), Sci. Rep., 7, 40625 .
[Qiao 2019] Qiao, Y.; Wang, J.; Wang, H.; Chai, B.; Rao, C.; Chen, X.; Du, S. 4-Hydroxyphenylpyruvate dioxygenase thermolability is responsible for temperature-dependent melanogenesis in Aeromonas salmonicida subsp. salmonicida (2019), Appl. Environ. Microbiol., 85, e01926 .
[Seo 2020] Seo, D.; Choi, K. Heterologous production of pyomelanin biopolymer using 4-hydroxyphenylpyruvate dioxygenase isolated from Ralstonia pickettii in Escherichia coli (2020), Biochem. Eng. J., 157, 107548 .
[Shan 2019] Shan, C.; Lu, Z.; Li, Z.; Sheng, H.; Fan, J.; Qi, Q.; Liu, S.; Zhang, S. 4-Hydroxyphenylpyruvate dioxygenase promotes lung cancer growth via pentose phosphate pathway (PPP) flux mediated by LKB1-AMPK/HDAC10/G6PD axis (2019), Cell Death Dis., 10, 525 .
[Singh 2018] Singh, D.; Kumar, J.; Kumar, A. Isolation of pyomelanin from bacteria and evidences showing its synthesis by 4-hydroxyphenylpyruvate dioxygenase enzyme encoded by hppD gene (2018), Int. J. Biol. Macromol., 119, 864-873 .
[Feng 2020] Feng, A.N.; Huang, C.W.; Lin, C.H.; Chang, Y.L.; Ni, M.Y.; Lee, H.J. Role of the N-terminus in human 4-hydroxyphenylpyruvate dioxygenase activity (2020), J. Biochem., 167, 315-322 .
[Liang 2018] Liang, W.; Zhang, W.; Shao, Y.; Zhao, X.; Li, C. Dual functions of a 4-hydroxyphenylpyruvate dioxygenase for Vibrio splendidus survival and infection (2018), Microb. Pathog., 120, 47-54 .
[Hawkes 2019] Hawkes, T.R.; Langford, M.P.; Viner, R.; Blain, R.E.; Callaghan, F.M.; Mackay, E.A.; Hogg, B.V.; Singh, S.; Dale, R.P. Characterization of 4-hydroxyphenylpyruvate dioxygenases, inhibition by herbicides and engineering for herbicide tolerance in crops (2019), Pestic. Biochem. Physiol., 156, 9-28 .
[Schindler 2019] Schindler, C.E.M.; Hollenbach, E.; Mietzner, T.; Schleifer, K.J.; Zacharias, M. Free energy calculations elucidate substrate binding, gating mechanism, and tolerance-promoting mutations in herbicide target 4-hydroxyphenylpyruvate dioxygenase (2019), Protein Sci., 28, 1048-1058 .
[Lin 2019b] Lin, H.; Chen, X.; Chen, J.; Wang, D.; Wu, F.; Lin, S.; Zhan, C.; Wu, J.; Yang, W.; Yang, G. Crystal structure of 4-hydroxyphenylpyruvate dioxygenase in complex with substrate reveals a new starting point for herbicide discovery (2019), Research (Wash. D.C.), 2019, 2602414 .